2-acetoxy-5-(2-4-(trifluoromethyl)phenethylamino)benzoic acid
Homo sapiens, Comparative Toxicogenomics Database, MeSH C575483

Effects on cell and tissue processes:
- 2-acetoxy-5-(2-4-(trifluoromethyl)phenethylamino)benzoic acid inhibits the reaction [Lipopolysaccharides results in increased DNA modification], in Pancreatic Ducts, Epithelial Cells, Cell Line, Tumor (PMID 22575522)
- 2-acetoxy-5-(2-4-(trifluoromethyl)phenethylamino)benzoic acid inhibits the reaction [[Lipopolysaccharides results in increased DNA modification] which results in increased abundance of 8-Hydroxy-2'-Deoxyguanosine], in Pancreatic Ducts, Epithelial Cells, Cell Line, Tumor (PMID 22575522)
- 2-acetoxy-5-(2-4-(trifluoromethyl)phenethylamino)benzoic acid inhibits the reaction [Lipopolysaccharides results in increased positive regulation of apoptotic DNA fragmentation], in Pancreatic Ducts, Epithelial Cells, Cell Line, Tumor (PMID 22575522)
- 2-acetoxy-5-(2-4-(trifluoromethyl)phenethylamino)benzoic acid inhibits the reaction [Lipopolysaccharides results in increased positive regulation of reactive oxygen species biosynthetic process], in Pancreatic Ducts, Epithelial Cells, Cell Line, Tumor (PMID 22575522)
- 2-acetoxy-5-(2-4-(trifluoromethyl)phenethylamino)benzoic acid inhibits the reaction [[Lipopolysaccharides results in increased positive regulation of reactive oxygen species biosynthetic process] which results in increased abundance of Hydroxyl Radical], in Pancreatic Ducts, Epithelial Cells, Cell Line, Tumor (PMID 22575522)
